Organism: Homo sapiens
Source: TRRUST v2
Content: regulatory links found by sentence-based text mining and checked by hand

Repressed targets (1):
- CXCL8 (C-X-C motif chemokine ligand 8): PMID 24507715

Transcription factor: NEAT1 (nuclear paraspeckle assembly transcript 1)
